Subunit: G3BP1
Organism: Homo sapiens

Complexes listed under this subunit:
G3BP1 x2 [PDB; PDB:4fcj, PDB:7s17, PDB:3q90, PDB:8v1l, PDB:4fcm]
G3BP1 x6, CAPRIN1 x2 [PDB, hu.MAP3; PDB:6ta7, PDB:7xhg, PDB:8th7]